UMP biosynthesis via de novo pathway in Gluconacetobacter diazotrophicus (strain ATCC 49037 / DSM 5601 / CCUG 37298 / CIP 103539 / LMG 7603 / PAl5)

Class: Pyrimidine metabolism

Sub-pathway: (S)-dihydroorotate from bicarbonate
Step 2 of 3: Aspartate carbamoyltransferase catalytic subunit, gene pyrB (GDI0049), UniProt A9GZR7, EC 2.1.3.2
  carbamoyl phosphate + L-aspartate = N-carbamoyl-L-aspartate + phosphate + H(+) [RHEA:20013]
  Function: Catalyzes the condensation of carbamoyl phosphate and aspartate to form carbamoyl aspartate and inorganic phosphate, the committed step in the de novo pyrimidine nucleotide biosynthesis pathway.
  Evidence for the pathway: by sequence model
